Ergotamine
KEGG drug group DG00834

[Class]
- Neuropsychiatric agent
- DG01472  Dopamine agonist
- DG01468  Dopamine D2-receptor agonist
- DG01964  Ergot alkaloid
- DG01982  Antimigraine, ergot alkaloid
- Analgesic
- DG01518  5-HT1B/1D-receptor agonist
- Metabolizing enzyme substrate
- DG01633  CYP3A/CYP3A4 substrate
- DG02913  CYP3A4 substrate

[Members]
- D07906  Ergotamine (INN)
- D00679  Ergotamine tartrate (JP19/USP)  <US>

[Comment]
- ATC code: N02CA02
